Has1 (MGI:MGI:106590)
GO-CAM causal activity model. Organism: Mus musculus.

Annotated activities:
- Has1 has hyaluronan synthase activity [direct assay: PMID 10617644]
- Has1 acts causally upstream of or within hyaluronan biosynthetic process [direct assay: PMID 10617644]
Other statements:
- Has1 (located in membrane) [direct assay: PMID 10617644]